Oxidized Renilla luciferin
KEGG compound C03717
Also called: Coelenteramide h; N-[3-Benzyl-5-(4-hydroxyphenyl)pyrazin-2-yl]-2-phenylacetamide

## Properties
- Formula: C25H21N3O2
- Exact mass: 395.1634
- Mol weight: 395.45

## Reactions
- Renilla luciferin + Oxygen <=> Oxidized Renilla luciferin + CO2 (R03137, EC 1.13.12.5)

## Cross-references
- PubChem: 6483
- ChEBI: 17959
- NIKKAJI: J2.729.377H
